Protoheme biosynthesis in Vibrio parahaemolyticus serotype O3:K6 (strain RIMD 2210633)

Class: Porphyrin-containing compound metabolism

Sub-pathway: protoheme from protoporphyrin-IX
Step 1 of 1: Ferrochelatase, gene hemH (VP0823), UniProt Q87RH3, EC 4.98.1.1
  heme b + 2 H(+) = protoporphyrin IX + Fe(2+) [RHEA:22584]
  Location: Cytoplasm
  Evidence for the pathway: by sequence model
